Circular RNAs Regulate Cancer Onset and Progression via Wnt/Beta-Catenin Signaling Pathway
Circular RNAs Regulate Cancer Onset and Progression via Wnt/β-Catenin Signaling Pathway. Yun-Feng Li, et al. Yonsei Med J. 2019 Dec 1;60(12):1117-1128. PMC6881706, F1

. Diverse regulatory mechanisms of circRNAs and Wnt/β-catenin signaling pathway. Circ_0006427 inactivates Wnt/β-catenin pathway by upregulating Dkk1 in a miR-6783-3p-dependent manner; Circ_ITCH may increase the expression of protein ITCH by binding to miR-7, miR-20, and miR-124. Subsequently, overexpressed ITCH downregulates Dvl, which reduces β-catenin degradation and activates this pathway. Three circRNAs (circRNA_NEK6, circ_CBFB and circ_0067934) upregulate frizzled (FZD) expression by sponging corresponding miRNAs (miR-370-3p, miR-607 and miR-1324), and thereby activating the pathway. Hsa_circ_009361 and hsa_circ_0002052 also increase APC2 expression by sponging miR-582 and miR-1205, which inactivates Wnt/β-catenin cascade. Circβ-catenin encodes a β-catenin isoform, termed “β-catenin-370-aa”, to enhance the stability of β-catenin by reducing GSK3β-induced β-catenin phosphorylation and degradation, and thereby activating Wnt/β-catenin signaling pathway. CircRNA cZNF292 directly upregulates the expression of β-catenin, thereby activating Wnt/β-catenin signaling pathway, but it also suppresses some inhibitors of this pathway, such as APC and Axin. CircRNA_102171 reduces the level of CTNNBIP1 in the nucleus, and enhances the association between β-catenin and TCF/LEF to upregulate Wnt/β-catenin signaling pathway.

Possible Homo sapiens genes, matched automatically to the figure's text: DKK1, MIR607, MIR1324, APC, APC2, CTNNB1, MIR1205, BCL9, CCND1, CAT
